NXN (nucleoredoxin)
Signalling relations curated in SPIKE. Organism: Homo sapiens.

Downstream: NXN inhibits (-) DVL by physical interaction [Funato 2010, PMID 20187711]
Interacts with: CHMP6 (IP) [PMID 17353931]; DVL1 [PMID 16604061]